Organism: Homo sapiens

Subunits
Mastermind-like protein 1 (MAML1, UniProt Q92585). Acts as a transcriptional coactivator for NOTCH proteins. Has been shown to amplify NOTCH-induced transcription of HES1. Enhances phosphorylation and proteolytic turnover of the NOTCH intracellular domain in the nucleus through interaction with CDK8. Binds to CREBBP/CBP which promotes nucleosome acetylation at NOTCH enhancers and activates transcription. Induces phosphorylation and localization of CREBBP to nuclear foci. Plays a role in hematopoietic development by regulating NOTCH-mediated lymphoid cell fate decisions.
Neurogenic locus notch homolog protein 1 (NOTCH1, UniProt P46531). Functions as a receptor for membrane-bound ligands Jagged1, Jagged2 and Delta1 to regulate cell-fate determination. Upon ligand activation through the released notch intracellular domain (NICD) it forms a transcriptional activator complex with RBP-J kappa and activates genes of the enhancer of split locus. Affects the implementation of differentiation, proliferation and apoptotic programs. May be important for normal lymphocyte function. In altered form, may contribute to transformation or progression in some T-cell neoplasms. Involved in the maturation of both CD4+ and CD8+ cells in the thymus. May be important for follicular differentiation and possibly cell fate selection within the follicle. During cerebellar development, may function as a receptor for neuronal DNER and may be involved in the differentiation of Bergmann glia
Recombining binding protein suppressor of hairless (RBPJ, UniProt Q06330). Transcriptional regulator that plays a central role in Notch signaling, a signaling pathway involved in cell-cell communication that regulates a broad spectrum of cell-fate determinations. Acts as a transcriptional repressor when it is not associated with Notch proteins. When associated with some NICD product of Notch proteins (Notch intracellular domain), it acts as a transcriptional activator that activates transcription of Notch target genes. Probably represses or activates transcription via the recruitment of chromatin remodeling complexes containing histone deacetylase or histone acetylase proteins, respectively. Specifically binds to the immunoglobulin kappa-type J segment recombination signal sequence. Binds specifically to methylated DNA.

Enzyme or complex: RBPJ-NotchIC-Mastermind complex